L-cysteine biosynthesis in Salmonella typhi

Class: Amino-acid biosynthesis

Sub-pathway: L-cysteine from L-serine
Step 2 of 2: Cysteine synthase A, gene cysK (STY2666), UniProt P0A1E4, EC 2.5.1.47
  O-acetyl-L-serine + hydrogen sulfide = L-cysteine + acetate [RHEA:14829]
  Cofactors: pyridoxal 5'-phosphate
